L-tryptophan biosynthesis in Cereibacter sphaeroides (strain ATCC 17029 / ATH 2.4.9) (Rhodobacter sphaeroides)

Class: Amino-acid biosynthesis

Sub-pathway: L-tryptophan from chorismate
Step 2 of 5: Anthranilate phosphoribosyltransferase, gene trpD (Rsph17029_0711), UniProt A3PHK8, EC 2.4.2.18
  N-(5-phospho-beta-D-ribosyl)anthranilate + diphosphate = 5-phospho-alpha-D-ribose 1-diphosphate + anthranilate [RHEA:11768]
  Cofactors: Mg(2+)
  Evidence for the pathway: by sequence model
Step 3 of 5: N-(5'-phosphoribosyl)anthranilate isomerase, gene trpF (Rsph17029_3272), UniProt A3PPV2, EC 5.3.1.24
  N-(5-phospho-beta-D-ribosyl)anthranilate = 1-(2-carboxyphenylamino)-1-deoxy-D-ribulose 5-phosphate [RHEA:21540]
  Evidence for the pathway: by sequence model
Step 4 of 5: Indole-3-glycerol phosphate synthase, gene trpC (Rsph17029_0710), UniProt A3PHK7, EC 4.1.1.48
  1-(2-carboxyphenylamino)-1-deoxy-D-ribulose 5-phosphate + H(+) = (1S,2R)-1-C-(indol-3-yl)glycerol 3-phosphate + CO2 + H2O [RHEA:23476]
  Evidence for the pathway: by sequence model
Step 5 of 5: Tryptophan synthase alpha chain, gene trpA (Rsph17029_2489), UniProt A3PMM5, EC 4.2.1.20
  (1S,2R)-1-C-(indol-3-yl)glycerol 3-phosphate + L-serine = D-glyceraldehyde 3-phosphate + L-tryptophan + H2O [RHEA:10532]
  Evidence for the pathway: by sequence model
